Organism: Homo sapiens
Source: UniProt keyword, keyword

Members (146):
AANAT, ADCY1, AHR, ATF4, ATG7, BHLHE40, BHLHE41, BMAL1, BMAL2, BTRC, CAVIN3, CBX3, CCAR2, CDK1, CDK5, CDK5R1, CIART, CIPC, CLOCK, CREB1, CREBBP, CREM, CRTC1, CRY1, CRY2, CSNK1D, CSNK1E, CSNK2A1, CUL4A, DBP, DDB1, DDX5, DHX9, DNM1L, DRD4, DTL, EGR1, ENOX1, ENOX2, EP300, EZH2, FBXL21P, FBXL3, FBXW11, FBXW7, GFPT1, GPR176, GSK3B, HDAC1, HDAC2
HDAC3, HLF, HNF4A, HNRNPD, HNRNPU, HUWE1, ID1, ID2, ID3, KAT2B, KDM2A, KDM5A, KDM5B, KDM5C, KDM8, KLF10, KLF9, KMT2A, LGR4, MAGED1, MAGEL2, MAPK10, MAPK8, MAPK9, MC3R, METTL3, MTA1, MYBBP1A, MYCBP2, NAMPT, NCOA2, NCOR1, NFIL3, NFKB2, NFYA, NGFR, NKX2-1, NLGN1, NOCT, NONO, NPAS2, NR0B2, NR1D1, NR1D2, NRIP1, OGT, OPN4, PASD1, PER1, PER2
PER3, PIWIL2, PML, PPARA, PPARG, PPARGC1A, PPP1CB, PPP1CC, PRKAA1, PRKAA2, PRKCG, PRKDC, PRMT5, PROK2, PROX1, PSPC1, RACK1, RAI1, RELB, ROCK2, RORA, RORB, RORC, SETX, SFPQ, SIAH2, SIK1, SIN3A, SIRT1, SP1, SPSB4, SRRD, SUV39H1, SUV39H2, TARDBP, TEF, THRAP3, TIMELESS, TOP1, TOP2A, TP53, TWIST1, UBE3A, USP2, USP7, USP9X

Category: Biological rhythms